Organism: Arabidopsis thaliana
Source: ATRM (Arabidopsis Transcriptional Regulatory Map)

Activated targets (28):
- AHP5 (AT1G03430), histidine-containing phosphotransfer factor 5: PMID 19244139
- POR_C (AT1G03630), protochlorophyllide oxidoreductase C: PMID 18591656
- SOM (AT1G03790), Zinc finger C-x8-C-x5-C-x3-H type family protein: PMID 18487351
- AMI1 (AT1G08980), amidase 1: PMID 19244139
- GAI (AT1G14920), GRAS family transcription factor family protein: PMID 17449805, 18653696, 19244139, 18487351
- GA2OX2 (AT1G30040), gibberellin 2-oxidase: PMID 16303558, 17449805, 17933900, 16740147, 18487351
- GPCR (AT1G52920), G protein coupled receptor: PMID 19244139
- BIM2 (AT1G69010), BES1-interacting Myc-like protein 2: PMID 19244139
- HO3 (AT1G69720), heme oxygenase 3: PMID 18591656
- HAB1 (AT1G72770), HYPERSENSITIVE TO ABA1: PMID 19244139
- NCED9 (AT1G78390), nine-cis-epoxycarotenoid dioxygenase 9: PMID 17449805, 19244139, 18487351
- RGA1 (AT2G01570), GRAS family transcription factor family protein: PMID 17449805, 18653696, 19244139, 18487351
- ABI5 (AT2G36270), Basic-leucine zipper (bZIP) transcription factor family protein: PMID 19244139
- GID1A (AT3G05120), alpha/beta-Hydrolases superfamily protein: PMID 19244139
- SPY (AT3G11540), Tetratricopeptide repeat (TPR)-like superfamily protein: PMID 17449805
- NCED6 (AT3G24220), nine-cis-epoxycarotenoid dioxygenase 6: PMID 17449805, 19244139, 18487351
- ABI3 (AT3G24650), AP2/B3-like transcriptional factor family protein: PMID 19244139
- NIT1 (AT3G44310), nitrilase 1: PMID 19244139
- NIT3 (AT3G44320), nitrilase 3: PMID 19244139
- ARF18 (AT3G61830), auxin response factor 18: PMID 19244139
- BIN2 (AT4G18710), Protein kinase superfamily protein: PMID 19244139
- PORB (AT4G27440), protochlorophyllide oxidoreductase B: PMID 18591656
- POR (AT4G39920), C-CAP/cofactor C-like domain-containing protein: PMID 18591656
- BIM1 (AT5G08130), basic helix-loop-helix (bHLH) DNA-binding superfamily protein: PMID 19244139
- AAO1 (AT5G20960), amine oxidase 1: PMID 19244139
- GID1C (AT5G27320), alpha/beta-Hydrolases superfamily protein: PMID 19244139
- PORA (AT5G54190), protochlorophyllide oxidoreductase A: PMID 18591656
- ABA1 (AT5G67030), zeaxanthin epoxidase (ZEP) (ABA1): PMID 17449805, 19244139, 18487351

Repressed targets (15):
- GA3OX1 (AT1G15550), gibberellin 3-oxidase 1: PMID 16303558, 17449805, 17933900, 16740147, 18487351
- JAZ1 (AT1G19180), jasmonate-zim-domain protein 1: PMID 19244139
- RGL1 (AT1G66350), RGA-like 1: PMID 19244139
- GA3OX2 (AT1G80340), gibberellin 3-oxidase 2: PMID 17449805, 16740147, 18487351, 17220175
- CYP707A2 (AT2G29090), cytochrome P450, family 707, subfamily A, polypeptide 2: PMID 19244139
- ABI4 (AT2G40220), Integrase-type DNA-binding superfamily protein: PMID 19244139
- IAA16 (AT3G04730), indoleacetic acid-induced protein 16: PMID 19244139
- DWF4 (AT3G50660), Cytochrome P450 superfamily protein: PMID 19244139
- CRF1 (AT4G11140), cytokinin response factor 1: PMID 19244139
- CRF2 (AT4G23750), cytokinin response factor 2: PMID 19244139
- ABI1 (AT4G26080), Protein phosphatase 2C family protein: PMID 19244139
- BKI1 (AT5G42750), BRI1 kinase inhibitor 1: PMID 19244139
- CRF3 (AT5G53290), cytokinin response factor 3: PMID 19244139
- DFL1 (AT5G54510), Auxin-responsive GH3 family protein: PMID 19244139
- SnRK2.3 (AT5G66880), sucrose nonfermenting 1(SNF1)-related protein kinase 2.3: PMID 19244139

Regulon: PIL5 regulon
Regulator gene: AT2G20180, phytochrome interacting factor 3-like 5
